Reaction: [(1->4)-N-acetyl-beta-D-glucosaminyl](n) + UDP-N-acetyl-alpha-D-glucosamine = [(1->4)-N-acetyl-beta-D-glucosaminyl](n+1) + UDP
Not balanced or not checked.
Compounds:
- [(1->4)-N-acetyl-beta-D-glucosaminyl](n) (MNXM1088982; rheaP:9593)
- UDP-N-acetyl-alpha-D-glucosamine (MNXM1104529; chebi:57705), C17H25N3O17P2, charge -2, SMILES CC(=O)N[C@H]1[C@@H](OP(=O)([O-])OP(=O)([O-])OC[C@H]2O[C@@H](N3C=CC(=O)NC3=O)[C@H](O)[C@@H]2O)O[C@H](CO)[C@@H](O)[C@@H]1O
- [(1->4)-N-acetyl-beta-D-glucosaminyl](n+1) (MNXM1088983; rheaP:9595)
- UDP (MNXM1102128; chebi:58223), C9H11N2O12P2, charge -3, SMILES O=C1C=CN([C@@H]2O[C@H](COP(=O)([O-])OP(=O)([O-])[O-])[C@@H](O)[C@H]2O)C(=O)N1

The same reaction in each source database:
- Rhea: [(1->4)-N-acetyl-beta-D-glucosaminyl](n) + UDP-N-acetyl-alpha-D-glucosamine = [(1->4)-N-acetyl-beta-D-glucosaminyl](n+1) + UDP + H(+)

Names: chitin synthase
EC numbers: 2.4.1.16 (chitin synthase)
Source identifiers: Rhea 16637
MetaNetX MNXR165818
